Organism: Saccharomyces cerevisiae S288C
EC: 3.5.1.4
General function: Involved in carbon-nitrogen ligase activity, with glutamine as amido-N-donor
Specific function: A monocarboxylic acid amide + H(2)O = a monocarboxylate + NH(3)

Pathways
Phenylalanine metabolism (PW002437); Tryptophan metabolism (PW002442); Arginine and proline metabolism (ec00330); Cyanoamino acid metabolism (ec00460); Phenylalanine metabolism (ec00360); Tryptophan metabolism (ec00380)

Metabolites
Ammonia

Gene Ontology
Function: ligase activity, forming carbon-nitrogen bonds; carbon-nitrogen ligase activity, with glutamine as amido-N-donor; catalytic activity; ligase activity

References
PMID 2263500, PMID 9169867, PMID 17322287

Protein: Probable amidase (AMD2, YDR242W, UniProt P22580)